Possible Homo sapiens genes, matched automatically to the figure's text: MBTPS1, TGFB1, TGFB2, TGFB3, S1PR1, S1PR2, S1PR3, S1PR4, S1PR5, ATP8A2, ENTPD1, NT5E, PDCD1, RPL17, SNCA, SPATA2, IGKV2D-29, CTLA4, TNFRSF10B

Caption: A schematic illustration of the hypothesized roles of ATP release in the cancer microenvironment. The slow and diffuse, but substantial and prolonged release of ATP via VRACs in cancer cells forms high-ATP interstitium around the cancer. ATP is degraded by ecto-ATPase CD39 and CD73, which are abundantly expressed in cancer cells, to produce adenosine. Adenosine suppresses the immune attack on the cancer through multiple pathways, including the suppression of natural killer cells and the activation of regulatory T cells via the A2A adenosine receptor. The activation of VRACs to release ATP is induced by hypotonic stress and S1P, an inflammatory mediator that exists abundantly in the cancer microenvironment. S1P activates its G-protein coupled receptors. Regarding hypo-osmotic stress, cells experience frequent fluctuations in volume due to unbalanced transmembrane fluxes of ions and nutrients or the synthesis and degradation of macromolecules within the cells. In cancer patients, the degradation of protein synthesis, including albumin, causes cachexia and edema. Thus, hypotonic stress may ordinarily occur in the cancer microenvironment. TGFβ is a major tumor progressor with EMT and also abundant in the cancer microenvironment. We found that TGFβ increased the VRAC expression and enhanced the release of ATP by both S1P and hypotonic stress []. The adenosine pathway was reported to synergistically interact with the immune check point pathway molecules (PD1, PD1L, CTLA4, etc.), which are strong target molecules []. CD39, CD73 and A2A are now considered molecular targets for cancer therapy []. Based on our results, VRACs or the source of the ATP signaling may be potential new therapeutic targets.
Paper: Sphingosine-1-Phosphate Induces ATP Release via Volume-Regulated Anion Channels in Breast Cell Lines. Kishio Furuya, et al. Life (Basel). 2021 Aug;11(8):851. PMC8401269, F6
Pathway figure: Sphingosine-1-Phosphate Induces ATP Release via Volume-Regulated Anion Channels in Breast Cell Lines
